Automatic matches of the figure's words to Homo sapiens gene names (unchecked): PC, CIC, IDH1

Caption: Application of metabolomics methods to the pancreatic islet has resulted in identification of mechanisms that may complement the classical KATP-channel-dependent pathway for GSIS. This includes a pathway initiated by anaplerotic metabolism of glucose-derived pyruvate through pyruvate carboxylase (PC), egress of citrate, isocitrate, and a-ketoglutarate from the mitochondria to the cytosol via the citrate/isocitrate carrier (CIC), engagement of isocitrate with the cytosolic, NADP-dependent isoform of isocitrate dehydrogenase (IDH1) and reduction of glutathione to GSH by glutathione reductase. A second pathway involving metabolism of glucose through the pentose monophosphate shunt, including the first two NAPDH producing steps glucose-6-phosphate dehydrogenase (G6PDH) and 6-phosphogluconate dehydrogenase (6PGDH), results in a sharp increase in adenylosuccinate (S-AMP) produced from IMP via the adenylosuccinate synthase (ADSS) reaction. Importantly, intermediates generated by either the isocitrate/GSH (isocitrate, NADPH, GSH) or S-AMP (S-AMP) pathways stimulate exocytosis in permeabilized human β-cells and rescue loss of glucose regulation in β-cells from humans with type 2 diabetes. Also for both pathways, the effects on exocytosis require expression of the insulin granule desumoylating enzyme SENP1. Also shown, metabolomics has identified two metabolites associated with risk of type 2 diabetes that modulate β-cell function, 2-aminoadipic acid (2-AAA), which enhances insulin secretion at basal glucose levels, and the fatty acid furan metabolite, 3-carboxy-4-methyl-5-propyl-2- furanpropanoic acid (CMPF), which impairs glucose metabolism and insulin secretion. See text for details and discussion.
Paper: Metabolomics and Metabolic Diseases: Where do we stand?. Christopher B. Newgard. Cell Metab. ;25(1):43-56. PMC5245686, F2
Pathway figure: Metabolomics and Metabolic Diseases: Where do we stand?
